D-Alanine metabolism in an unnamed organism
Subsystem of iKS1317 (BioModels BIOMD0000001087), a genome-scale metabolic model of an unnamed organism. It holds 2 reactions and 2 genes.
The model assigns no subsystems; reactions are grouped by the KEGG pathway of their KEGG reaction, so a group may be only a fragment of its pathway.

1. alanine racemase, EC 5.1.1.1
   L-Alanine <=> D-Alanine  (cytoplasm)
   Genes: alr [SCO4745]

2. D-alanine-D-alanine ligase, EC 6.3.2.4
   2 D-Alanine + ATP => ADP + D-Alanyl-D-alanine + H+ + Phosphate  (cytoplasm)
   Genes: ddl [SCO5560]

Genes: alr, ddl